Lipid Metabolism:Fatty acid biosynthesis in an organism that the file does not name
Subsystem of OptFlux repository model iCY1106, a genome-scale metabolic model of an organism that the file does not name. It holds 47 reactions and 9 genes.

1. 3-oxoacyl-acyl carrier protein synthase II (MAL0952), EC 2.3.1.179
   H+ + Acetyl-[acyl-carrier protein] + malonyl-[acp] <=> CO2 + acyl-carrier protein + acetoacetyl [acyl-carrier protein]  (mitochondrion)
   Genes: MA-268-168

2. beta-ketoacyl-[acyl-carrier protein](ACP) reductase (MAL0960), EC 1.1.1.100
   NADP+ + (3R)-3-Hydroxybutanoyl-[acyl-carrier protein] <=> NADPH + H+ + acetoacetyl [acyl-carrier protein]  (mitochondrion)
   Genes: (MA-184-48) or (MA-189-57) or (MA-203-2)

3. 3-oxoacyl-acyl carrier protein synthase II (MAL0953), EC 2.3.1.179
   H+ + malonyl-[acp] + butanoyl-[acyl-carrier protein] <=> CO2 + acyl-carrier protein + 3-oxohexanoyl-[acp]  (mitochondrion)
   Genes: MA-268-168

4. 3-oxoacyl-acyl carrier protein synthase II (MAL0954), EC 2.3.1.179
   H+ + malonyl-[acp] + hexanoyl-[acp] <=> CO2 + acyl-carrier protein + 3-oxooctanoyl-[acp]  (mitochondrion)
   Genes: MA-268-168

5. 3-oxoacyl-acyl carrier protein synthase II (MAL0955), EC 2.3.1.179
   H+ + octanoyl-[acp] + malonyl-[acp] <=> CO2 + acyl-carrier protein + 3-oxodecanoyl-[acp]  (mitochondrion)
   Genes: MA-268-168

6. 3-oxoacyl-acyl carrier protein synthase II (MAL0956), EC 2.3.1.179
   H+ + malonyl-[acp] + decanoyl-[acp] <=> CO2 + acyl-carrier protein + 3-oxododecanoyl-[acyl-carrier protein]  (mitochondrion)
   Genes: MA-268-168

7. 3-oxoacyl-acyl carrier protein synthase II (MAL0957), EC 2.3.1.179
   H+ + malonyl-[acp] + dodecanoyl-[acyl-carrier protein] <=> CO2 + acyl-carrier protein + 3-oxomyristoyl-[acp]  (mitochondrion)
   Genes: MA-268-168

8. 3-oxoacyl-acyl carrier protein synthase II (MAL0958), EC 2.3.1.179
   H+ + malonyl-[acp] + myristoyl-[acp] <=> CO2 + acyl-carrier protein + 3-oxohexadecanoyl-[acp]  (mitochondrion)
   Genes: MA-268-168

9. 3-oxoacyl-acyl carrier protein synthase II (MAL0959), EC 2.3.1.179
   H+ + malonyl-[acp] + hexadecanoyl-[acp] <=> CO2 + acyl-carrier protein + 3-oxooctadecanoyl-[acyl-carrier protein]  (mitochondrion)
   Genes: MA-268-168

10. beta-ketoacyl-[acyl-carrier protein](ACP) reductase (MAL0966), EC 1.1.1.100
   NADP+ + 3-hydroxyhexadecanoyl-[acyl-carrier protein] <=> NADPH + H+ + 3-oxohexadecanoyl-[acp]  (mitochondrion)
   Genes: (MA-184-48) or (MA-189-57) or (MA-203-2)

11. beta-ketoacyl-[acyl-carrier protein](ACP) reductase (MAL0965), EC 1.1.1.100
   NADP+ + 3-hydroxymyristoyl-[acp] <=> NADPH + H+ + 3-oxomyristoyl-[acp]  (mitochondrion)
   Genes: (MA-184-48) or (MA-189-57) or (MA-203-2)

12. beta-ketoacyl-[acyl-carrier protein](ACP) reductase (MAL0964), EC 1.1.1.100
   NADP+ + 3-hydroxydodecanoyl-[acyl-carrier protein] <=> NADPH + H+ + 3-oxododecanoyl-[acyl-carrier protein]  (mitochondrion)
   Genes: (MA-184-48) or (MA-189-57) or (MA-203-2)

13. beta-ketoacyl-[acyl-carrier protein](ACP) reductase (MAL0963), EC 1.1.1.100
   NADP+ + 3-hydroxydecanoyl-[acp] <=> NADPH + H+ + 3-oxodecanoyl-[acp]  (mitochondrion)
   Genes: (MA-184-48) or (MA-189-57) or (MA-203-2)

14. beta-ketoacyl-[acyl-carrier protein](ACP) reductase (MAL0962), EC 1.1.1.100
   NADP+ + 3-hydroxyoctanoyl-[acp] <=> NADPH + H+ + 3-oxooctanoyl-[acp]  (mitochondrion)
   Genes: (MA-184-48) or (MA-189-57) or (MA-203-2)

15. beta-ketoacyl-[acyl-carrier protein](ACP) reductase (MAL0961), EC 1.1.1.100
   NADP+ + 3-hydroxyhexanoyl-[acp] <=> NADPH + H+ + 3-oxohexanoyl-[acp]  (mitochondrion)
   Genes: (MA-184-48) or (MA-189-57) or (MA-203-2)

16. 3-oxoacyl-[acyl-carrier-protein] reductase (MAL0968), EC 1.1.1.100
   NADP+ + (3R)-3-Hydroxybutanoyl-[acyl-carrier protein] <=> H+ + NADPH + acetoacetyl [acyl-carrier protein]  (cytoplasm)
   Genes: (MA-120-89) or (MA-153-669) or (MA-182-346) or (MA-203-2)

17. fatty-acyl-CoA synthase (MAL0969), EC 2.3.1.86
   (3R)-3-Hydroxybutanoyl-[acyl-carrier protein] <=> H2O + But-2-enoyl-[acyl-carrier protein]  (cytoplasm)
   Genes: MA-055-340

18. fatty-acyl-CoA synthase (MAL0970), EC 2.3.1.86
   NADP+ + butanoyl-[acyl-carrier protein] <=> H+ + NADPH + But-2-enoyl-[acyl-carrier protein]  (cytoplasm)
   Genes: MA-055-340

19. oleoyl-[ACP] hydrolase (MAL0972), EC 3.1.2.14
   H2O + butanoyl-[acyl-carrier protein] => H+ + acyl-carrier protein + butyrate  (cytoplasm)
   Genes: MA-055-340

20. [ACP] S-malonyltransferase (MAL0950), EC 2.3.1.86
   malonyl-coa + acyl-carrier protein <=> CoA + malonyl-[acp]  (cytoplasm)
   Genes: MA-055-340

21. fatty-acyl-CoA synthase (MAL0951), EC 2.3.1.86
   acetyl coenzyme a + acyl-carrier protein => CoA + Acetyl-[acyl-carrier protein]  (cytoplasm)
   Genes: MA-055-340

22. 3-oxoacyl-[acyl-carrier-protein] reductase (MAL0974), EC 1.1.1.100
   NADP+ + 3-hydroxyhexanoyl-[acp] <=> H+ + NADPH + 3-oxohexanoyl-[acp]  (cytoplasm)
   Genes: (MA-120-89) or (MA-153-669) or (MA-182-346) or (MA-203-2)

23. fatty-acyl-CoA synthase (MAL0975), EC 2.3.1.86
   3-hydroxyhexanoyl-[acp] <=> H2O + hex-2-enoyl-[acyl-carrier protein]  (cytoplasm)
   Genes: MA-055-340

24. fatty-acyl-CoA synthase (MAL0976), EC 2.3.1.86
   NADP+ + hexanoyl-[acp] <=> H+ + NADPH + hex-2-enoyl-[acyl-carrier protein]  (cytoplasm)
   Genes: MA-055-340

25. oleoyl-[ACP] hydrolase (MAL0977), EC 3.1.2.14
   H2O + hexanoyl-[acp] => H+ + acyl-carrier protein + hexanoate  (cytoplasm)
   Genes: MA-055-340

26. 3-oxoacyl-[acyl-carrier-protein] reductase (MAL0979), EC 1.1.1.100
   NADP+ + 3-hydroxyoctanoyl-[acp] <=> H+ + NADPH + 3-oxooctanoyl-[acp]  (cytoplasm)
   Genes: (MA-120-89) or (MA-153-669) or (MA-182-346) or (MA-203-2)

27. fatty-acyl-CoA synthase (MAL0980), EC 2.3.1.86
   3-hydroxyoctanoyl-[acp] <=> H2O + oct-2-enoyl-[acyl-carrier protein]  (cytoplasm)
   Genes: MA-055-340

28. fatty-acyl-CoA synthase (MAL0981), EC 2.3.1.86
   NADP+ + octanoyl-[acp] <=> H+ + NADPH + oct-2-enoyl-[acyl-carrier protein]  (cytoplasm)
   Genes: MA-055-340

29. oleoyl-[ACP] hydrolase (MAL0982), EC 3.1.2.14
   H2O + octanoyl-[acp] => H+ + acyl-carrier protein + octanoate  (cytoplasm)
   Genes: MA-055-340

30. 3-oxoacyl-[acyl-carrier-protein] reductase (MAL0985), EC 1.1.1.100
   NADP+ + 3-hydroxydecanoyl-[acp] <=> H+ + NADPH + 3-oxodecanoyl-[acp]  (cytoplasm)
   Genes: (MA-120-89) or (MA-153-669) or (MA-182-346) or (MA-203-2)

31. fatty-acyl-CoA synthase (MAL0986), EC 2.3.1.86
   3-hydroxydecanoyl-[acp] <=> H2O + dec-2-enoyl-[acyl-carrier protein]  (cytoplasm)
   Genes: MA-055-340

32. fatty-acyl-CoA synthase (MAL0987), EC 2.3.1.86
   NADP+ + decanoyl-[acp] <=> H+ + NADPH + dec-2-enoyl-[acyl-carrier protein]  (cytoplasm)
   Genes: MA-055-340

33. oleoyl-[ACP] hydrolase (MAL0988), EC 3.1.2.14
   H2O + decanoyl-[acp] => H+ + acyl-carrier protein + decanoate  (cytoplasm)
   Genes: MA-055-340

34. 3-oxoacyl-[acyl-carrier-protein] reductase (MAL0991), EC 1.1.1.100
   NADP+ + 3-hydroxydodecanoyl-[acyl-carrier protein] <=> H+ + NADPH + 3-oxododecanoyl-[acyl-carrier protein]  (cytoplasm)
   Genes: (MA-120-89) or (MA-153-669) or (MA-182-346) or (MA-203-2)

35. fatty-acyl-CoA synthase (MAL0992), EC 2.3.1.86
   3-hydroxydodecanoyl-[acyl-carrier protein] <=> H2O + dodec-2-enoyl-[acyl-carrier protein]  (cytoplasm)
   Genes: MA-055-340

36. fatty-acyl-CoA synthase (MAL0993), EC 2.3.1.86
   NADP+ + dodecanoyl-[acyl-carrier protein] <=> H+ + NADPH + dodec-2-enoyl-[acyl-carrier protein]  (cytoplasm)
   Genes: MA-055-340

37. oleoyl-[ACP] hydrolase (MAL0994), EC 3.1.2.14
   H2O + dodecanoyl-[acyl-carrier protein] => H+ + acyl-carrier protein + dodecanoate  (cytoplasm)
   Genes: MA-055-340

38. 3-oxoacyl-[acyl-carrier-protein] reductase (MAL0997), EC 1.1.1.100
   NADP+ + 3-hydroxymyristoyl-[acp] <=> H+ + NADPH + 3-oxomyristoyl-[acp]  (cytoplasm)
   Genes: (MA-120-89) or (MA-153-669) or (MA-182-346) or (MA-203-2)

39. fatty-acyl-CoA synthase (MAL0998), EC 2.3.1.86
   3-hydroxymyristoyl-[acp] <=> H2O + tetradec-2-enoyl-[acyl-carrier protein]  (cytoplasm)
   Genes: MA-055-340

40. fatty-acyl-CoA synthase (MAL0999), EC 2.3.1.86
   NADP+ + myristoyl-[acp] <=> H+ + NADPH + tetradec-2-enoyl-[acyl-carrier protein]  (cytoplasm)
   Genes: MA-055-340

41. oleoyl-[ACP] hydrolase (MAL1000), EC 3.1.2.14
   H2O + myristoyl-[acp] => H+ + acyl-carrier protein + myristate  (cytoplasm)
   Genes: MA-055-340

42. 3-oxoacyl-[acyl-carrier-protein] reductase (MAL1003), EC 1.1.1.100
   NADP+ + (3R)-3-Hydroxypalmitoyl-[acyl-carrier protein] <=> H+ + NADPH + 3-oxohexadecanoyl-[acp]  (cytoplasm)
   Genes: (MA-120-89) or (MA-153-669) or (MA-182-346) or (MA-203-2)

43. fatty-acyl-CoA synthase (MAL1004), EC 2.3.1.86
   (3R)-3-Hydroxypalmitoyl-[acyl-carrier protein] <=> H2O + hexadec-2-enoyl-[acyl-carrier protein]  (cytoplasm)
   Genes: MA-055-340

44. fatty-acyl-CoA synthase (MAL1005), EC 2.3.1.86
   NADP+ + hexadecanoyl-[acp] <=> H+ + NADPH + hexadec-2-enoyl-[acyl-carrier protein]  (cytoplasm)
   Genes: MA-055-340

45. oleoyl-[ACP] hydrolase (MAL1006), EC 3.1.2.14
   H2O + hexadecanoyl-[acp] => H+ + acyl-carrier protein + Palmitic acid  (cytoplasm)
   Genes: MA-055-340

46. Palmitaldehyde:NAD oxidoreductase (MAL1007), EC 1.2.1.48
   H2O + nad+ + Hexadecanal => 2 H+ + NADH + Palmitic acid  (cytoplasm)
   Genes: MA-173-218

47. oleoyl-[ACP] hydrolase (MAL1009), EC 3.1.2.14
   H2O + palmitoyl-[acyl-carrier protein] (mitochondrial) => H+ + acyl-carrier protein + hexadecenoate  (cytoplasm)
   Genes: MA-055-340

Genes: MA-055-340, MA-268-168, MA-184-48, MA-189-57, MA-203-2, MA-120-89, MA-153-669, MA-182-346, MA-173-218